RHEA:69032: N,N-dihydroxy-L-aspartate = (2S)-2-nitrosobutanedioate + H2O

Left side:
- N,N-dihydroxy-L-aspartate: CHEBI:180680; formula C4H5NO6, charge -2; SMILES O=C([O-])C[C@@H](C(=O)[O-])N(O)O
Right side:
- (2S)-2-nitrosobutanedioate: CHEBI:180681; formula C4H3NO5, charge -2; SMILES O=N[C@@H](CC(=O)[O-])C(=O)[O-]
- H2O [water]: CHEBI:15377; formula H2O, charge 0; SMILES O
Reaction SMILES (left to right): O=C([O-])C[C@@H](C(=O)[O-])N(O)O>>O=N[C@@H](CC(=O)[O-])C(=O)[O-].[H]O[H]
Status: approved, chemically balanced.
Cross-references: MetaCyc RXN-22531; KEGG R12910
Comment: This reaction can occur spontaneously. RHEA:69032 part of RHEA:69008

Literature: PMID:26689788, PMID:30120394
